TIPARP (Homo sapiens): relations recorded in Comparative Toxicogenomics Database
Pathway Commons computed the links between genes from records about chemicals. Many just mean that two genes share a chemical or a treatment in the cited papers.

TIPARP changes the state of AHR [PMID 24806346].
TIPARP controls expression of AHRR [PMID 24806346]; CYP1A1 [PMID 24806346, 25975270, 29274782]; CYP1B1 [PMID 24806346]; G6PC1.
TIPARP has its expression controlled by AHR [PMID 12147270, 19759094, 25445724, 29274782]; ESR1 [PMID 19059307]; ESR2 [PMID 20404318]; TGFB1 [PMID 30165855].
TIPARP is affected by 1,2,3,7,8-Pentachlorodibenzodioxin [PMID 29738842]; 1,8-Dinitropyrene [PMID 21887816]; 17beta-estradiol [PMID 14699072, 19619570, 20404318, 20660070, 23019147, 25321415 and 2 more]; 17beta-hydroxy-5alpha-androstan-3-one [PMID 29581250]; 2,2',4,4'-Tetrabromodiphenyl ether [PMID 19095052]; 2,3,4,7,8-Pentachlorodibenzofuran [PMID 21724226, 24046277, 29738842]; 2,3,7,8-tetrachlorodibenzodioxine [PMID 11716501, 12147270, 15328365, 15652763, 16611356, 16962184 and 62 more]; 2-palmitoylglycerol [PMID 37199045]; 3,3',4,4',5-pentachlorobiphenyl [PMID 19692669, 20702594, 23146750, 23994337, 29738842, 29947894 and 2 more]; 3-methylcholanthrene [PMID 20348232, 20713471]; 8-Br-cAMP [PMID 22079614]; Arsenic Trioxide [PMID 20458559]; Benzo[k]fluoranthene [PMID 24472612, 26377693]; CGP 52608 [PMID 28238834]; CH-223191 [PMID 23625689, 29704546, 29738842]; N(alpha)-methyl-L-tryptophan [PMID 31054353]; Resveratrol [PMID 21652769]; Rosiglitazone [PMID 25596134]; Zinc deficiency [PMID 18593933]; acrylamide [PMID 32763439]; adefovir pivoxil [PMID 25596134]; aflatoxin B1 [PMID 19770486, 27153756, 32234424]; aldehyde [PMID 25014914]; all-trans-retinoic acid [PMID 20488242, 21934132, 23724009, 33167477]; alpha-naphthoflavone [PMID 18762178, 21652769].
TIPARP is affected by antimycin A [PMID 33512557]; benzo[a]pyrene [PMID 19770486, 20064835, 20106945, 20713471, 21569818, 21714911 and 9 more]; benzo[a]pyrene diol epoxide I [PMID 19150397, 20382639]; beta-naphthoflavone [PMID 23994337, 32858204]; bilirubin IXalpha [PMID 20196124]; bisphenol A [PMID 27685785, 29275510, 30816183]; butan-1-ol [PMID 29432896]; butanal [PMID 26079696]; cadmium atom [PMID 35301059]; cadmium dichloride [PMID 25596134]; calcitriol [PMID 21592394]; chloroacetaldehyde [PMID 25596134]; chloropicrin [PMID 26352163]; cidofovir anhydrous [PMID 25596134]; cisplatin [PMID 25596134, 27594783]; clodronic acid [PMID 25596134]; cobalt dichloride [PMID 19376846]; copper(II) sulfate [PMID 19549813]; cosmetic [PMID 33325755]; crocidolite asbestos [PMID 18687144]; cyclosporin A [PMID 19770486, 20106945, 25596134]; dexamethasone [PMID 25047013, 34464682]; dioxygen [PMID 25596134]; diuron [PMID 35967413]; entinostat [PMID 26272509].
TIPARP is affected by ethanol [PMID 29432896]; flame retardant [PMID 33325755]; formaldehyde [PMID 20655997]; hydrogen peroxide [PMID 20044591]; hydroquinone [PMID 23416264]; iron dichloride [PMID 35984750]; isobutanol [PMID 29432896]; lead(0) [PMID 28903495]; leflunomide [PMID 28988120]; lucanthone [PMID 21148553]; menadione [PMID 20044591, 20829426]; methylmercury chloride [PMID 28001369]; mifepristone [PMID 17584828]; nickel atom [PMID 23195993]; nickel sulfate [PMID 18651567]; paracetamol [PMID 21420995]; pentanal [PMID 26079696]; perfluorooctanoic acid [PMID 33325755]; phenobarbital [PMID 19159669]; phytoestrogen [PMID 33325755]; picoxystrobin [PMID 33512557]; plasticiser [PMID 33325755]; progesterone [PMID 20660070, 21795739]; propanal [PMID 26079696]; raloxifene hydrochloride [PMID 19059307].
TIPARP is affected by silicon dioxide [PMID 25895662]; tamoxifen [PMID 19059307]; tert-butyl hydroperoxide [PMID 15336504]; testosterone [PMID 21592394]; torcetrapib [PMID 23228038]; trichostatin A [PMID 28542535]; triclosan [PMID 30510588]; urethane [PMID 28818685]; valproic acid [PMID 24935251, 29154799]; zoledronic acid [PMID 24714768, 25596134].
TIPARP is in a complex with AHR; ARNT; ESR1; RORA.